Relations of Homo sapiens BCHE in Comparative Toxicogenomics Database, through Pathway Commons
Gene-to-gene relations here were derived automatically, often by joining two papers through a shared chemical. They need not mean that one gene acts on the other.

BCHE catalyses a step that follows the step catalysed by ACHE [PMID 30080993]; CES1 [PMID 8930175, 9311626, 30080993]; CES2 [PMID 8930175, 30080993].
BCHE catalyses a step that precedes the step catalysed by ABCB1 [PMID 23748253, 30080993]; ACHE [PMID 30080993]; CES2 [PMID 8930175, 9169443, 30080993]; UGT1A1 [PMID 12920162, 30080993]; UGT1A10 [PMID 12920162, 30080993]; UGT1A3 [PMID 12920162, 30080993]; UGT1A6 [PMID 12920162, 30080993]; UGT1A8 [PMID 12920162, 30080993]; UGT1A9 [PMID 12920162, 30080993]; UGT2B7 [PMID 11186130, 12756209, 12920162, 15286053, 15611481, 23748253 and 1 more].
BCHE changes the state of ALB [PMID 8831264, 11334365, 22898212]; ARL6IP5 [PMID 21600884, 30080993]; BCL2 [PMID 20190558, 26088127, 30080993]; BECN1 [PMID 20190558, 30080993]; BID [PMID 11590188, 19070643, 30080993]; BIRC5 [PMID 26088127, 30080993]; CASP3 [PMID 17542780, 19292871, 30080993]; CCL2 [PMID 30080993, 36416909]; CCL3 [PMID 30080993, 36416909]; CCL8 [PMID 20564181, 30080993]; CCND1 [PMID 10403840, 30080993]; CDK4 [PMID 10403840, 30080993]; CES1 [PMID 9311626, 30080993]; CHRM1 [PMID 9224827, 9495826, 10069518, 10101037, 10860942, 23178380 and 1 more]; CHRM2 [PMID 9224827, 10069518, 10101037, 23178380]; CHRM3 [PMID 9224827, 9495826, 10069518, 10101037, 12435818, 23178380]; CHRM4 [PMID 9224827, 9495826, 10069518, 10101037, 16709648, 23178380]; CHRNA1 [PMID 16931985, 22461452, 23178380]; CHRNA10 [PMID 18602458, 23178380]; CHRNA2 [PMID 9454827, 23178380]; CHRNA3 [PMID 7891159, 9454827, 15885267, 16931985, 23178380, 34628512]; CHRNA4 [PMID 5412891, 9454827, 11517245, 12604691, 14645658, 15733544 and 9 more]; CHRNA7 [PMID 12626641, 23178380]; CHRNA9 [PMID 18602458, 23178380]; CHRNB1 [PMID 16931985, 22461452, 23178380].
BCHE changes the state of CHRNB2 [PMID 5412891, 7891159, 11517245, 12604691, 14645658, 15733544 and 9 more]; CHRNB4 [PMID 7891159, 9454827, 16931985, 23178380, 34628512]; CHRND [PMID 16931985, 22461452, 23178380]; CHRNE [PMID 16931985, 22461452, 23178380]; CHRNG [PMID 22461452, 23178380]; CSF2 [PMID 9606035, 23178380]; CXCL8 [PMID 30080993, 36416909]; CYCS [PMID 19292871, 30080993]; FGF2 [PMID 20564181, 30080993]; IL12B [PMID 30080993, 36416909]; IL1A [PMID 12781210, 30080993]; IL6 [PMID 20564181, 30080993]; MB [PMID 5412891, 8217179]; NOS2 [PMID 26088127, 30080993]; OPRD1 [PMID 21600884, 30080993]; OPRM1 [PMID 226904, 2557556, 3011487, 3015659, 6131355, 8968362 and 8 more]; PF4 [PMID 22273509, 30080993]; PTK2 [PMID 10534122, 11590188, 19070643, 19292871, 20600172, 20711699 and 2 more]; SLC15A1 [PMID 21147219, 30080993]; STAT3 [PMID 26088127, 30080993]; TLR4 [PMID 20178837, 30080993]; TNF [PMID 30080993, 36416909].
BCHE controls consumption of 6-Acetylmorphine [PMID 30080993]; Benzoylcholine [PMID 4998912, 25054547]; Butyrylcholine [PMID 4631366, 4985882]; Succinylmonocholine [PMID 4998912]; acetylcholine [PMID 1748670, 11053835, 16020944, 18457821]; butyrylthiocholine [PMID 12389909, 12558160, 19699221, 21802514, 22407886, 22922115 and 7 more]; cocaine [PMID 572161, 16275916, 17989928, 18514178, 18514640, 19067679 and 7 more]; codeine [PMID 30080993]; heroin [PMID 30080993]; organophosphorus compound [PMID 18508040, 22209767]; phenyl acetate [PMID 31247192]; remdesivir [PMID 34774545]; succinylcholine [PMID 2249680, 2432808, 4985882, 4998912, 12190811, 15688329 and 3 more].
BCHE controls production of 6-Acetylmorphine [PMID 30080993]; acetylcholine [PMID 23178380]; benzoic acid [PMID 30080993]; ecgonine methyl ester [PMID 30080993]; morphine [PMID 30080993]; o-cresol [PMID 22898212]; salicyl alcohol [PMID 22898212]; succinylcholine [PMID 5412891].
BCHE has its expression controlled by INS [PMID 28628672]; NOG [PMID 27188386]; PPARA [PMID 19710929].
BCHE has its state changed by CSF3 [PMID 9018096, 31173753]; DEK [PMID 28558019, 31173753]; SLC22A2 [PMID 15669026, 16006492]; SLC22A6 [PMID 15669026, 16006492]; SLC22A7 [PMID 15669026, 16006492]; SLC22A8 [PMID 15319347, 15669026, 16006492, 16291876].
BCHE is affected by (2-chloroethyl)phosphonic acid; (S)-naringenin [PMID 23085349]; 2,3,5,6,7,8-hexahydro-1H-cyclopenta[b]quinolin-9-amine [PMID 9228650]; 3,5,6-trichloro-2-pyridinol [PMID 21224175]; 3-isobutyl-1-methyl-7H-xanthine [PMID 28628672]; Arsenic Trioxide [PMID 20458559]; Benzoylcholine [PMID 31247192]; Butyrylcholine [PMID 31247192]; Copper [PMID 20971185]; Cryptotanshinone; Diphosphoramide, N,N',N'',N'''-tetrakis(1-methylethyl)- [PMID 10871426, 12558160, 18761328, 26838044, 28299395, 32795450]; EC 3.1.1.7 (acetylcholinesterase) inhibitor [PMID 22922115]; Galantamine [PMID 19345205, 29886234, 31125207, 31194956]; Glyphosate [PMID 31836050]; HLo7 [PMID 25450746]; Isosorbide [PMID 18606399]; Kokusaginine; Mipafox [PMID 26838044, 28299395]; N(alpha)-methyl-L-tryptophan [PMID 31054353]; N,N-diethyl-m-toluamide [PMID 21354413]; NADP [PMID 23085349]; Paraoxon-methyl [PMID 19428953]; Phenelzine [PMID 5801348]; Ranitidine [PMID 16193528]; Resveratrol [PMID 18586690].
BCHE is affected by Rosiglitazone [PMID 25572481]; Soman [PMID 16915560, 17698511, 19715346, 20206646, 20816720, 21329748 and 2 more]; Thiazolidines analog [PMID 28544359]; Thiotepa [PMID 4672170]; Tiapamil [PMID 16036766, 16193528]; Tripelennamine [PMID 236606]; VX nerve agent [PMID 16915560, 17698511, 18617161, 19428953, 20599844, 22407886 and 7 more]; acetylcholine [PMID 236606, 31247192]; acrylamide [PMID 32763439]; aflatoxin B1 [PMID 19770486, 22100608, 27153756]; alpha-linolenic acid [PMID 27106529]; amide [PMID 28544359]; amodiaquine [PMID 29614332]; aristolochic acid A [PMID 33212167]; bambuterol [PMID 15652380, 18582854, 18977317, 27238725]; benzo[a]pyrene [PMID 27901495]; bicalutamide [PMID 15638997]; bis(2-ethylhexyl) phthalate [PMID 31163220]; bisphenol A [PMID 28628672]; cadmium atom [PMID 21120746]; calcitriol [PMID 21592394]; carbofuran [PMID 17364237, 22209767, 23611293]; chlorphenamine [PMID 236606]; chlorpyrifos [PMID 68779, 9890196, 11405414, 18617161, 20395308, 20691718 and 19 more]; choline [PMID 17980356].
BCHE is affected by cholinesterase reactivator [PMID 22960624]; cinchocaine [PMID 27109752, 32795450]; cisplatin [PMID 27392435]; cyclophosphamide [PMID 4672170, 4959505]; cyclosporin A [PMID 19770486, 20106945, 27989131]; decabromodiphenyl ether [PMID 24834073]; decamethonium [PMID 31173753]; demeton-S-methyl [PMID 21238577]; dexamethasone [PMID 28628672]; diazinon [PMID 7893043, 16293993, 21767560, 21983245, 22209767, 23123253 and 2 more]; diazoxon; dichlorvos [PMID 235931, 423703, 1276991, 1609493, 2301824, 2364259 and 23 more]; diisopropyl fluorophosphate [PMID 1276991, 4631366, 7150809, 16213467, 17698511, 20227398 and 6 more]; dimenhydrinate [PMID 236606]; dimethoate [PMID 19793545, 24052565, 26482405, 27441385, 30243730]; diphenhydramine [PMID 236606]; donepezil hydrochloride [PMID 16036213, 18656440, 19345205]; dorsomorphin [PMID 27188386]; ecothiopate iodide [PMID 7377577, 16213467, 17698511, 21802514]; edrophonium; entinostat [PMID 26272509, 27188386]; ethyl methanesulfonate [PMID 23649840]; fenthion [PMID 24052565]; fluoride salt; folic acid [PMID 24657277].
BCHE is affected by formaldehyde [PMID 23649840]; genistein [PMID 15378649]; glucoside [PMID 20227398]; indometacin [PMID 28628672]; insecticide [PMID 12190811, 19750105]; linoleic acid [PMID 27106529]; malachite green cation [PMID 16036213]; malaoxon; malathion [PMID 17364237, 18617161, 21983245]; melphalan [PMID 4672170]; mepyramine [PMID 236606]; mercury dibromide [PMID 26272509]; mercury dichloride [PMID 17355286]; methamidophos [PMID 9890196, 21673941, 22542756, 26200596]; methotrexate [PMID 24657277]; methyl methanesulfonate [PMID 23649840]; methylmercury chloride [PMID 23179753, 26272509, 27188386]; metoclopramide [PMID 12518340, 15052610]; nickel atom [PMID 25583101]; omethoate; organophosphorus compound [PMID 2432808, 12190811, 16824336, 17955620, 26340881, 27154493]; oxime [PMID 22960624, 31863869]; p-chloromercuribenzoic acid [PMID 26272509, 27188386]; paracetamol [PMID 29067470]; paraoxon [PMID 4631366, 12558160, 12629810, 16213467, 18617161, 20206154 and 13 more].
BCHE is affected by paraquat [PMID 17364237]; pararosaniline free base [PMID 16036213, 18656440]; parathion [PMID 1512808, 4998912, 7150809, 18617161, 21767560, 22209767 and 1 more]; parathion-methyl [PMID 1512808]; perfluorononanoic acid [PMID 32588087]; perfluorooctane-1-sulfonic acid [PMID 27153767]; pesticide [PMID 16824336, 17955620, 19079663, 20412789, 23747713, 28233943 and 2 more]; phenothiazines [PMID 16036213]; phenyl acetate [PMID 31247192]; phenylmercury acetate [PMID 27188386]; phenylmethanesulfonyl fluoride [PMID 28299395]; phosphoryl trichloride [PMID 12641435]; physostigmine [PMID 19283689, 32795450, 33400519]; piperidine [PMID 17681794]; pirinixic acid [PMID 19710929]; pralidoxime [PMID 423703, 3421541, 12558160, 18825528, 20227398, 21802514 and 5 more]; profenamine [PMID 18656440, 22407886, 26838044, 27238725, 28299395, 32278739 and 1 more]; promazine [PMID 236606]; promethazine [PMID 236606]; propidium [PMID 31173753]; quinalphos [PMID 24052565]; rivastigmine [PMID 14535624, 19345205, 30088833, 30431690, 33400519]; rotenone [PMID 28374803, 29955902]; sarin [PMID 15888665, 16915560, 17698511, 18617161, 19283689, 19428953 and 16 more]; silicon dioxide [PMID 23806026, 25895662].
BCHE is affected by sodium dodecyl sulfate [PMID 31734321]; sodium fluoride [PMID 27109752]; solanidine [PMID 31152736]; solasodine [PMID 31152736]; succinylcholine [PMID 4985882]; sunitinib [PMID 31533062]; tacrine [PMID 2606156, 9228650, 18656440, 28117934, 29457667, 29992664 and 1 more]; temozolomide [PMID 31758290]; testosterone [PMID 21592394]; tetraethylammonium [PMID 31173753]; tetramethylammonium [PMID 31173753]; thiosemicarbazone [PMID 22542756]; tomatidine [PMID 31152736]; trichlorfon [PMID 235931, 11311445, 18825528]; trichostatin A [PMID 24935251, 26272509, 27188386]; valproic acid [PMID 23179753, 24383497, 24896083, 24935251, 25979313, 26272509 and 3 more]; vorinostat [PMID 26272509, 27188386]; zoledronic acid [PMID 24714768].